Reaction: H2O + 2,3-Dimethoxy-5-methyl-1,4-benzoquinone + 2-Methoxybenzyladenine <-> Adenine + Reduced acceptor + 2-Methoxybenzaldehyde (SABIO-RK)
MetaNetX Reaction: MNXR132829

Zea mays: cytokinin dehydrogenase (EC 1.5.99.12), CKX1 (Q9T0N8). Source: Catalytic reaction of cytokinin dehydrogenase: preference fro quinones as electron acceptors (PMID 14965342).
  2-Methoxybenzyladenine + H2O + 2,3-Dimethoxy-5-methyl-1,4-benzoquinone => Reduced acceptor + 2-Methoxybenzaldehyde + Adenine; rate law Ternary Complex Mechanism; recombinant; pH 6.5, 37 °C; concentration(unknown compound) 4.5e-09 to 7.3e-07 M, concentration(2-Methoxybenzyladenine) 0.00015 M, concentration(2,3-Dimethoxy-5-methyl-1,4-benzoquinone) 0.0005 M, kcat 0.7 s^-1